# GenR - Corynebacteriaceae

Organism: Corynebacteriaceae
Source: RegPrecise 3
Regulator type: Transcription factor
Regulation mode: activator (repressor)
Genomes: Corynebacterium efficiens YS-314 (6 genes); Corynebacterium glutamicum ATCC 13032 (6 genes)
Most common sites: GATTCCTCTATGTGGAAAG, CTTTCCACATAGAGGAATC, ATTTCCGCATAGCGGAAAC, GATTCCGCTATCTGGAAAG, CTTTCCAGATAGCGGAATC, GATTCCACATAGCGGAATT

Regulated gene orthologs, most conserved first:
- genR (3-hydroxybenzoate degradation transcriptional regulator, IclR family): 2 of 2 genomes (CE2861, cg3352)
- genK (Gentisate transporter, MFS family): 2 of 2 genomes (CE2862, cg3353)
- genH (3-hydroxybenzoate 6-hydroxylase): 2 of 2 genomes (CE2863, cg3354)
- genD (Gentisate 1,2-dioxygenase (EC 1.13.11.4)): 2 of 2 genomes (CE2860, cg3351)
- genF (Fumarylpyruvate hydrolase): 2 of 2 genomes (CE2859, cg3350)
- genM (Maleylpyruvate isomerase, mycothiol-dependent (EC 5.2.1.4)): 2 of 2 genomes (CE2858, cg3349)

Biological process: 3-hydroxybenzoate degradation
Effector: Gentisate; 3-hydroxybenzoate
Regulator family: IclR
